# uncharacterized protein
KEGG ortholog K09895

Functional classification
- KEGG Orthology (KO) > Not Included in Pathway or Brite > Poorly characterized > Function unknown

Genes in model organisms
- Escherichia coli K-12 MG1655: ygfB
- Pseudomonas aeruginosa PAO1: PA5225

Cross-references
- COG: COG3079
